Organism: Escherichia coli K-12 MG1655
General function: ribosome disassembly
Specific function: IF-3 binds to the 30S ribosomal subunit and shifts the equilibrum between 70S ribosomes and their 50S and 30S subunits in favor of the free subunits, thus enhancing the availability of 30S subunits on which protein synthesis initiation begins.

## Gene Ontology
Function: cytoplasm; membrane; response to cold; ribosome binding; ribosome disassembly; translation initiation factor activity

Protein: Translation initiation factor IF-3 (infC, b1718, UniProt P0A707)